Relations of Homo sapiens FGFR2 in INOH, through Pathway Commons
These relations were computed from reaction records, so a cited paper may support only one of the underlying steps. Where INOH names a whole class, such as kinases, every member is listed, tested or not.

FGFR2 changes the state of AKT1 [PMID 1374684, 1381348, 2466336, 2833705, 7543144, 7624799 and 119 more]; AKT2 [PMID 1374684, 1381348, 2466336, 2833705, 7543144, 7624799 and 123 more]; AKT3 [PMID 1374684, 1381348, 2466336, 2833705, 7543144, 7624799 and 118 more].
FGFR2 controls phosphorylation of AKT1 [PMID 15996891, 16303314]; AKT2 [PMID 15996891, 16303314]; AKT3 [PMID 15996891, 16303314].